EC 2.7.10.2: non-specific protein-tyrosine kinase (BRENDA) (part 2 of 31)

Protein (continued):
- New Zealand white rabbits; Oryctolagus cuniculus [Ren 2005, Browe 2003]
- Sprague-Dawley rats; Rattus norvegicus [Pereira 2007]
- Wistar rat; Rattus norvegicus [Alvarez 2008]
- c-Abl, two splice variants, one c-Abl 1b that is N-terminally myristoylated, and another that is 19 residues shorter at the N-terminus and not known to be myristoylated; Homo sapiens [Nagar 2006]
- female and male Swiss albino mice; Mus musculus [Law 2003]
- genes wzc and etk; Escherichia coli K-12 [Lacour 2006]
- hybrid C57BL6J/129Sv; Mus musculus, Mus musculus C57BL6J/129Sv [Arnaud 2003]
- male sprague-dawley rats; Rattus norvegicus [Gao 2004, Ulanova 2007]
- strain PAO1 and strain ATCC 27853; Pseudomonas aeruginosa [Kannan 2006]
- ABL (P00521); Abelson murine leukemia virus [Groffen 1983, Reddy 1983]
- Abl (P00522); Drosophila melanogaster [Henkemeyer 1988, Hoffmann 1983, Loureiro 1998]
- ABL (P10447) (Hardy-Zuckerman 2 P10447); Feline sarcoma virus [Bergold 1987]
- abl-1 (P03949); Caenorhabditis elegans [Goddard 1986]
- ABL1 (P00519); Homo sapiens [Chissoe 1995, Fainstein 1989, Fainstein 1987, Gosser 1995, Groffen 1983, Inokuchi 1994, Nam 1996, Overduin 1992a, Overduin 1992b, Pisabarro 1994, Pisabarro 1998, Shtivelman 1986, Radi 2008, Badger 2016, Yan 2020]
- ABL1 (P00519) (ABL1); Homo sapiens [Chan 2011, He 2010, Levinson 2012]
- ABL1 (P00519) (ABL1; patients with chronic myeloid leukemia); Homo sapiens [Cortes 2007]
- ABL1 (P00519), SRC (P12931) (ABL1 (P00519): ABL1; SRC (P12931): SRC); Homo sapiens [Hill 2011]
- Abl1 (P00520); Mus musculus [Chissoe 1995, Bernards 1988, Musacchio 1994, Oppi 1987, Wang 1984, Lin 2013]
- Abl1 (P00520), Tyk2 (Q9R117); Mus musculus [Boeckmann 2003]
- ABL2 (P42684); Homo sapiens [Kruh 1990]
- Acvr1 (P37172); Mus musculus [Ebner 1993]
- Acvr1 (P80201); Rattus norvegicus [Tsuchida 1993b]
- Acvr1 (P80201), Acvr1b (P80202), Acvrl1 (P80203), Tgfbr1 (P80204); Rattus norvegicus [He 1993]
- ACVR1 (Q04771); Homo sapiens [Matsuzaki 1993]
- ACVR1B (P36896); Homo sapiens [Xu 1994, Carcamo 1994]
- Acvr1b (P80202); Rattus norvegicus [Takumi 1995]
- ACVR2A (P27037); Homo sapiens [Matzuk 1992, Donaldson 1992]
- Acvr2a (P27038); Mus musculus [Greenwald 1999, Mathews 1991]
- acvr2a (P27039); Xenopus laevis [Kondo 1991]
- Acvr2a (P38444); Rattus norvegicus [Feng 1993, Shinozaki 1992]
- ACVR2A (Q28043); Bos taurus [Monteagudo 1996, Ethier 1994]
- Acvr2b (P27040); Mus musculus [Attisano 1992]
- acvr2b (P27041); Xenopus laevis [Mathews 1992]
- ACVR2B (Q95126); Bos taurus [Ethier 1997]
- ACVRL1 (P37023); Homo sapiens [Berg 1997, Johnson 1996, Attisano 1993]
- Acvrl1 (Q61288); Mus musculus [Wu 1995]
- AMHR2 (Q16671); Homo sapiens [Masiakos 1999, Visser 1995, Imbeaud 1995]
- Amhr2 (Q62893); Rattus norvegicus [Teixeira 1999, Teixeira 1996, Baarends 1994]
- ARAF (O19004); Sus scrofa [Yasue 1997]
- Araf (P04627), Wee1 (P47810); Mus musculus [Kawai 2001]
- ARAF (P10398); Homo sapiens [Lee 1994b, Mark 1986]
- Araf (P14056); Rattus norvegicus [Ishikawa 1987b]
- Blk (P16277); Mus musculus [Dymecki 1990, Metzler 1996]
- BLK (P51451); Homo sapiens [Drebin 1995, Islam 1995]
- BMPR1A (P36894); Homo sapiens [Howe 2001]
- BMPR1A (P36894), ACVRL1 (P37023), ACVR1 (Q04771); Homo sapiens [ten Dijke 1993]
- Bmpr1a (P36895); Mus musculus [Suzuki 1994b, Koenig 1994]
- Bmpr1a (P36895), Acvrl1 (Q61288); Mus musculus [Dewulf 1995]
- BMPR1B (O00238); Homo sapiens [Ide 1997]
- Bmpr1b (P36898); Mus musculus [ten Dijke 1994, ten Dijke 1993]
- BMPR1B (Q05438); Gallus gallus [Sumitomo 1993]
- Bmpr2 (O35607); Mus musculus [Beppu 1997]
- BMX (P51813); Homo sapiens [Qiu 1998, Tamagnone 1994, Palmer 2008, Semaan 2008]
- BRAF (P15056); Homo sapiens [Sithanandam 1990, Stephens 1992]
- Btk (P35991); Mus musculus [Oeltjen 1995, Rawlings 1993, Sideras 1994, Tsukada 1993, Nuendel 2013, De Lucca 2016]
- Btk (P35991) (Btk); Mus musculus [Bao 2012]
- Btk (P35991), Itk (Q03526); Mus musculus [Yamada 1993]
- BTK (Q06187); Homo sapiens [Murayama 2008, Perez de Diego 2008, Zou 2016]
- BTK (Q06187) (Btk); Homo sapiens [Bao 2012, Marcotte 2010]
- BTK (Q06187) (Mexican patients with X-linked agammaglobulinemia; BTK (Q06187): reference sequence for mutated Btk genes); Homo sapiens [Lopez-Herrera 2007]
- CLV1 (Q9SYQ8); Arabidopsis thaliana [Clark 1997, Williams 1999]
- Csk (P32577); Rattus norvegicus [Nada 1991, Okada 1991]
- CSK (P41239); Gallus gallus [Sabe 1992]
- CSK (P41240); Homo sapiens [Borchert 1994, Brauninger 1993, Holtrich 1991, Partanen 1991]
- Csk (P41241); Mus musculus [Gilardi-Hebenstreit 1992]
- Csk (P41241), Matk (P41242); Mus musculus [Klages 1994]
- daf-1 (P20792); Caenorhabditis elegans [Georgi 1990]
- daf-4 (P50488); Caenorhabditis elegans [Estevez 1993]
- ELM1 (P32801); Saccharomyces cerevisiae [Purnelle 1993]
- etk (P58764); Escherichia coli [Lee 2008a]
- Fak (Q9U5Y2); Drosophila melanogaster [Fujimoto 1999]
- FER (P16591); Homo sapiens [Hao 1991, Hao 1989, Nishisho 1991]
- FER (P16591) (FER); Homo sapiens [Fei 2010]
- FES (P07332); Homo sapiens [Alcalay 1990, Roebroek 1985]
- FES (P07332) (gene c-fps/fes, the feline sarcoma oncogene); Homo sapiens [Gnemmi 2007]
- FES (P14238) (ssp. catus); Felis silvestris [Roebroek 1987]
- Fes (P16879); Mus musculus [Wilks 1988]

References:
[Boeckmann 2003] Boeckmann, B.; Bairoch, A.; Apweiler, R.; Blatter, M.C.; Estreicher, A.; Gasteiger, E.; Martin M.J.; Michoud, K.; O'Donovan, C.; Phan, I.; Pilbout, S.; Schneider, M. The SWISS-PROT protein knowledgebase and its supplement TrEMBL (2003), Nucleic Acids Res., 31, 365-370.
[Chissoe 1995] Chissoe, S.L.; Bodenteich, A.; Wang, Y.F.; Wang, Y.P.; Burian, D.; Clifton, S.W.; Crabtree, J.; Freeman, A.; Iyer, K.; Jian, L.; et al. Sequence and analysis of the human ABL gene, the BCR gene, and regions involved in the Philadelphia chromosomal translocation (1995), Genomics, 27, 67-82.
[Fainstein 1989] Fainstein, E.; Einat, M.; Gokkel, E.; Marcelle, C.; Croce, C.M.; Gale, R.P.; Canaani, E. Nucleotide sequence analysis of human abl and bcr-abl cDNAs (1989), Oncogene, 4, 1477-1481.
[Fainstein 1987] Fainstein, E.; Marcelle, C.; Rosner, A.; Canaani, E.; Gale, R.P.; Dreazen, O.; Smith, S.D.; Croce, C.M. A new fused transcript in Philadelphia chromosome positive acute lymphocytic leukaemia (1987), Nature, 330, 386-388.
[Gosser 1995] Gosser, Y.Q.; Zheng, J.; Overduin, M.; Mayer, B.J.; Cowburn, D. The solution structure of Abl SH3, and its relationship to SH2 in the SH(32) construct (1995), Structure, 3, 1075-1086.
[Groffen 1983] Groffen, J.; Heisterkamp, N.; Reynolds, F.H., Jr.; Stephenson, J.R. Homology between phosphotyrosine acceptor site of human c-abl and viral oncogene products (1983), Nature, 304, 167-169.
[Inokuchi 1994] Inokuchi, K.; Futaki, M.; Dan, K.; Nomura, T. Sequence analysis of the mutation at codon 834 and the sequence variation of codon 837 of c-abl gene (1994), Leukemia, 8, 343-344.
[Nam 1996] Nam, H.J.; Haser, W.G.; Roberts, T.M.; Frederick, C.A. Intramolecular interactions of the regulatory domains of the Bcr-Abl kinase reveal a novel control mechanism (1996), Structure, 4, 1105-1114.
[Overduin 1992a] Overduin, M.; Mayer, B.; Rios, C.B.; Baltimore, D.; Cowburn, D. Secondary structure of Src homology 2 domain of c-Abl by heteronuclear NMR spectroscopy in solution (1992), Proc. Natl. Acad. Sci. USA, 89, 11673-11677.
[Overduin 1992b] Overduin, M.; Rios, C.B.; Mayer, B.J.; Baltimore, D.; Cowburn, D. Three-dimensional solution structure of the src homology 2 domain of c-abl (1992), Cell, 70, 697-704.
[Pisabarro 1994] Pisabarro, M.T.; Ortiz, A.R.; Serrano, L.; Wade, R.C. Homology modeling of the Abl-SH3 domain (1994), Proteins, 20, 203-215.
[Pisabarro 1998] Pisabarro, M.T.; Serrano, L.; Wilmanns, M. Crystal structure of the abl-SH3 domain complexed with a designed high-affinity peptide ligand: implications for SH3-ligand interactions (1998), J. Mol. Biol., 281, 513-521.
[Shtivelman 1986] Shtivelman, E.; Lifshitz, B.; Gale, R.P.; Roe, B.A.; Canaani, E. Alternative splicing of RNAs transcribed from the human abl gene and from the bcr-abl fused gene (1986), Cell, 47, 277-284.
[Bernards 1988] Bernards, A.; Paskind, M.; Baltimore, D. Four murine c-abl mRNAs arise by usage of two transcriptional promoters and alternative splicing (1988), Oncogene, 2, 297-304.
[Musacchio 1994] Musacchio, A.; Saraste, M.; Wilmanns, M. High-resolution crystal structures of tyrosine kinase SH3 domains complexed with proline-rich peptides (1994), Nat. Struct. Biol., 1, 546-551.
[Oppi 1987] Oppi, C.; Shore, S.K.; Reddy, E.P. Nucleotide sequence of testis-derived c-abl cDNAs: implications for testis-specific transcription and abl oncogene activation (1987), Proc. Natl. Acad. Sci. USA, 84, 8200-8204.
[Wang 1984] Wang, J.Y.; Ledley, F.; Goff, S.; Lee, R.; Groner, Y.; Baltimore, D. The mouse c-abl locus: molecular cloning and characterization (1984), Cell, 36, 349-356.
[Reddy 1983] Reddy, E.P.; Smith, M.J.; Srinivasan, A. Nucleotide sequence of Abelson murine leukemia virus genome: structural similarity of its transforming gene product to other onc gene products with tyrosine-specific kinase activity (1983), Proc. Natl. Acad. Sci. USA, 80, 3623-3627.
[Henkemeyer 1988] Henkemeyer, M.J.; Bennett, R.L.; Gertler, F.B.; Hoffmann, F.M. DNA sequence, structure, and tyrosine kinase activity of the Drosophila melanogaster Abelson proto-oncogene homolog (1988), Mol. Cell. Biol., 8, 843-853.
[Hoffmann 1983] Hoffmann, F.M.; Fresco, L.D.; Hoffman-Falk, H.; Shilo, B.Z. Nucleotide sequences of the Drosophila src and abl homologs: conservation and variability in the src family oncogenes (1983), Cell, 35, 393-401.
[Loureiro 1998] Loureiro, J.; Peifer, M. Roles of Armadillo, a Drosophila catenin, during central nervous system development (1998), Curr. Biol., 8, 622-632.
[Goddard 1986] Goddard, J.M.; Weiland, J.J.; Capecchi, M.R. Isolation and characterization of Caenorhabditis elegans DNA sequences homologous to the v-abl oncogene (1986), Proc. Natl. Acad. Sci. USA, 83, 2172-2176.
[Alcalay 1990] Alcalay, M.; Antolini, F.; Van de Ven, W.J.; Lanfrancone, L.; Grignani, F.; Pelicci, P.G. Characterization of human and mouse c-fes cDNA clones and identification of the 5' end of the gene (1990), Oncogene, 5, 267-275.
[Roebroek 1985] Roebroek, A.J.; Schalken, J.A.; Verbeek, J.S.; Van den Ouweland, A.M.; Onnekink, C.; Bloemers, H.P.; Van de Ven, W.J. The structure of the human c-fes/fps proto-oncogene (1985), EMBO J., 4, 2897-2903.
[Bergold 1987] Bergold, P.J.; Blumenthal, J.A.; D'Andrea, E.; Snyder, H.W.; Lederman, L.; Silverstone, A.; Nguyen, H.; Besmer, P. Nucleic acid sequence and oncogenic properties of the HZ2 feline sarcoma virus v-abl insert (1987), J. Virol., 61, 1193-1202.
[Roebroek 1987] Roebroek, A.J.; Schalken, J.A.; Onnekink, C.; Bloemers, H.P.; Van de Ven, W.J. Structure of the feline c-fes/fps proto-oncogene: genesis of a retroviral oncogene (1987), J. Virol., 61, 2009-2016.
[Dymecki 1990] Dymecki, S.M.; Niederhuber, J.E.; Desiderio, S.V. Specific expression of a tyrosine kinase gene, blk, in B lymphoid cells (1990), Science, 247, 332-336.
[Metzler 1996] Metzler, W.J.; Leiting, B.; Pryor, K.; Mueller, L.; Farmer, B.T. The three-dimensional solution structure of the SH2 domain from p55blk kinase (1996), Biochemistry, 35, 6201-6211.
[Hao 1991] Hao, Q.L.; Ferris, D.K.; White, G.; Heisterkamp, N.; Groffen, J. Nuclear and cytoplasmic location of the FER tyrosine kinase (1991), Mol. Cell. Biol., 11, 1180-1183.
[Hao 1989] Hao, Q.L.; Heisterkamp, N.; Groffen, J. Isolation and sequence analysis of a novel human tyrosine kinase gene (1989), Mol. Cell. Biol., 9, 1587-1593.
[Nishisho 1991] Nishisho, I.; Nakamura, Y.; Miyoshi, Y.; Miki, Y.; Ando, H.; Horii, A.; Koyama, K.; Utsunomiya, J.; Baba, S.; Hedge, P. Mutations of chromosome 5q21 genes in FAP and colorectal cancer patients (1991), Science, 253, 665-669.
[Wilks 1988] Wilks, A.F.; Kurban, R.R. Isolation and structural analysis of murine c-fes cDNA clones (1988), Oncogene, 3, 289-294.
[Nada 1991] Nada, S.; Okada, M.; MacAuley, A.; Cooper, J.A.; Nakagawa, H. Cloning of a complementary DNA for a protein-tyrosine kinase that specifically phosphorylates a negative regulatory site of p60c-src (1991), Nature, 351, 69-72.
[Okada 1991] Okada, M.; Nada, S.; Yamanashi, Y.; Yamamoto, T.; Nakagawa, H. CSK: a protein-tyrosine kinase involved in regulation of src family kinases (1991), J. Biol. Chem., 266, 24249-24252.
[Oeltjen 1995] Oeltjen, J.C.; Liu, X.; Lu, J.; Allen, R.C.; Muzny, D.; Belmont, J.W.; Gibbs, R.A. Sixty-nine kilobases of contiguous human genomic sequence containing the alpha-galactosidase A and Bruton's tyrosine kinase loci (1995), Mamm. Genome, 6, 334-338.
[Rawlings 1993] Rawlings, D.J.; Saffran, D.C.; Tsukada, S.; Largaespada, D.A.; Grimaldi, J.C.; Cohen, L.; Mohr, R.N.; Bazan, J.F.; Howard, M.; Copeland, N.G.; et al. Mutation of unique region of Bruton's tyrosine kinase in immunodeficient XID mice (1993), Science, 261, 358-361.
[Sideras 1994] Sideras, P.; Muller, S.; Shiels, H.; Jin, H.; Khan, W.N.; Nilsson, L.; Parkinson, E.; Thomas, J.D.; Branden, L.; Larsson, I.; et al. Genomic organization of mouse and human Bruton's agammaglobulinemia tyrosine kinase (Btk) loci (1994), J. Immunol., 153, 5607-5617.
[Tsukada 1993] Tsukada, S.; Saffran, D.C.; Rawlings, D.J.; Parolini, O.; Allen, R.C.; Klisak, I.; Sparkes, R.S.; Kubagawa, H.; Mohandas, T.; Quan, S.; et al. Deficient expression of a B cell cytoplasmic tyrosine kinase in human X-linked agammaglobulinemia (1993), Cell, 72, 279-290.
[Yamada 1993] Yamada, N.; Kawakami, Y.; Kimura, H.; Fukamachi, H.; Baier, G.; Altman, A.; Kato, T.; Inagaki, Y.; Kawakami, T. Structure and expression of novel protein-tyrosine kinases, Emb and Emt, in hematopoietic cells (1993), Biochem. Biophys. Res. Commun., 192, 231-240.
[Sabe 1992] Sabe, H.; Knudsen, B.; Okada, M.; Nada, S.; Nakagawa, H.; Hanafusa, H. Molecular cloning and expression of chicken C-terminal Src kinase: lack of stable association with c-Src protein (1992), Proc. Natl. Acad. Sci. USA, 89, 2190-2194.
[Borchert 1994] Borchert, T.V.; Mathieu, M.; Zeelen, J.P.; Courtneidge, S.A.; Wierenga, R.K. The crystal structure of human CskSH3: structural diversity near the RT-Src and n-Src loop (1994), FEBS Lett., 341, 79-85.
[Brauninger 1993] Brauninger, A.; Karn, T.; Strebhardt, K.; Rubsamen-Waigmann, H. Characterization of the human CSK locus (1993), Oncogene, 8, 1365-1369.
[Holtrich 1991] Holtrich, U.; Brauninger, A.; Strebhardt, K.; Rubsamen-Waigmann, H. Two additional protein-tyrosine kinases expressed in human lung: fourth member of the fibroblast growth factor receptor family and an intracellular protein-tyrosine kinase (1991), Proc. Natl. Acad. Sci. USA, 88, 10411-10415.
[Partanen 1991] Partanen, J.; Armstrong, E.; Bergman, M.; Makela, T.P.; Hirvonen, H.; Huebner, K.; Alitalo, K. Cyl encodes a putative cytoplasmic tyrosine kinase lacking the conserved tyrosine autophosphorylation site (Y416src) (1991), Oncogene, 6, 2013-2018.
[Gilardi-Hebenstreit 1992] Gilardi-Hebenstreit, P.; Nieto, M.A.; Frain, M.; Mattei, M.G.; Chestier, A.; Wilkinson, D.G.; Charnay, P. An Eph-related receptor protein tyrosine kinase gene segmentally expressed in the developing mouse hindbrain (1992), Oncogene, 7, 2499-2506.
[Klages 1994] Klages, S.; Adam, D.; Class, K.; Fargnoli, J.; Bolen, J.B.; Penhallow, R.C. Ctk: a protein-tyrosine kinase related to Csk that defines an enzyme family (1994), Proc. Natl. Acad. Sci. USA, 91, 2597-2601.
[Kruh 1990] Kruh, G.D.; Perego, R.; Miki, T.; Aaronson, S.A. The complete coding sequence of arg defines the Abelson subfamily of cytoplasmic tyrosine kinases (1990), Proc. Natl. Acad. Sci. USA, 87, 5802-5806.
[Drebin 1995] Drebin, J.A.; Hartzell, S.W.; Griffin, C.; Campbell, M.J.; Niederhuber, J.E. Molecular cloning and chromosomal localization of the human homologue of a B-lymphocyte specific protein tyrosine kinase (blk) (1995), Oncogene, 10, 477-486.
[Islam 1995] Islam, K.B.; Rabbani, H.; Larsson, C.; Sanders, R.; Smith, C.I. Molecular cloning, characterization, and chromosomal localization of a human lymphoid tyrosine kinase related to murine Blk (1995), J. Immunol., 154, 1265-1272.
[Qiu 1998] Qiu, Y.; Robinson, D.; Pretlow, T.G.; Kung, H.J. Etk/Bmx, a tyrosine kinase with a pleckstrin-homology domain, is an effector of phosphatidylinositol 3'-kinase and is involved in interleukin 6-induced neuroendocrine differentiation of prostate cancer cells (1998), Proc. Natl. Acad. Sci. USA, 95, 3644-3649.
[Tamagnone 1994] Tamagnone, L.; Lahtinen, I.; Mustonen, T.; Virtaneva, K.; Francis, F.; Muscatelli, F.; Alitalo, R.; Smith, C.I.; Larsson, C.; Alitalo, K. BMX, a novel nonreceptor tyrosine kinase gene of the BTK/ITK/TEC/TXK family located in chromosome Xp22.2 (1994), Oncogene, 9, 3683-3688.
[Fujimoto 1999] Fujimoto, J.; Sawamoto, K.; Okabe, M.; Takagi, Y.; Tezuka, T.; Yoshikawa, S.; Ryo, H.; Okano, H.; Yamamoto, T. Cloning and characterization of Dfak56, a homolog of focal adhesion kinase, in Drosophila melanogaster (1999), J. Biol. Chem., 274, 29196-29201.
[Kawai 2001] Kawai, J.; Shinagawa, A.; Shibata, K.; Yoshino, M.; Itoh, M.; et al. Functional annotation of a full-length mouse cDNA collection (2001), Nature, 409, 685-690.
[Howe 2001] Howe, J.R.; Bair, J.L.; Sayed, M.G.; Anderson, M.E.; Mitros, F.A.; Petersen, G.M.; Velculescu, V.E.; Traverso, G.; Vogelstein, B. Germline mutations of the gene encoding bone morphogenetic protein receptor 1A in juvenile polyposis (2001), Nat. Genet., 28, 184-187.
[Teixeira 1999] Teixeira, J.; Kehas, D.J.; Antun, R.; Donahoe, P.K. Transcriptional regulation of the rat Mullerian inhibiting substance type II receptor in rodent Leydig cells (1999), Proc. Natl. Acad. Sci. USA, 96, 13831-13838.
[Masiakos 1999] Masiakos, P.T.; MacLaughlin, D.T.; Maheswaran, S.; Teixeira, J.; Fuller, A.F., Jr.; Shah, P.C.; Kehas, D.J.; Kenneally, M.K.; Dombkowski, D.M.; Ha, T.U.; Preffer, F.I.; Donahoe, P.K. Human ovarian cancer, cell lines, and primary ascites cells express the human Mullerian inhibiting substance (MIS) type II receptor, bind, and are responsive to MIS (1999), Clin. Cancer Res., 5, 3488-3499.
[Greenwald 1999] Greenwald, J.; Fischer, W.H.; Vale, W.W.; Choe, S. Three-finger toxin fold for the extracellular ligand-binding domain of the type II activin receptor serine kinase (1999), Nat. Struct. Biol., 6, 18-22.
[Ide 1997] Ide, H.; Katoh, M.; Sasaki, H.; Yoshida, T.; Aoki, K.; Nawa, Y.; Osada, Y.; Sugimura, T.; Terada, M. Cloning of human bone morphogenetic protein type IB receptor (BMPR-IB) and its expression in prostate cancer in comparison with other BMPRs (1997), Oncogene, 14, 1377-1382.
[Ethier 1997] Ethier, J.F.; Lussier, J.G.; Silversides, D.W. Bovine activin receptor type IIB messenger ribonucleic acid displays alternative splicing involving a sequence homologous to Src-homology 3 domain binding sites (1997), Endocrinology, 138, 2425-2434.
[Berg 1997] Berg, J.N.; Gallione, C.J.; Stenzel, T.T.; et al. The activin receptor-like kinase 1 gene: genomic structure and mutations in hereditary hemorrhagic telangiectasia type 2 (1997), Am. J. Hum. Genet., 61, 60-67.
[Beppu 1997] Beppu, H.; Minowa, O.; Miyazono, K.; Kawabata, M. cDNA cloning and genomic organization of the mouse BMP type II receptor (1997), Biochem. Biophys. Res. Commun., 235, 499-504.
[Teixeira 1996] Teixeira, J.; He, W.W.; Shah, P.C.; Morikawa, N.; Lee, M.M.; Catlin, E.A.; Hudson, P.L.; Wing, J.; Maclaughlin, D.T.; Donahoe, P.K. Developmental expression of a candidate mullerian inhibiting substance type II receptor (1996), Endocrinology, 137, 160-165.
[Monteagudo 1996] Monteagudo, L.V.; Heriz, A.; Flavin, N.; Rogers, M.; Ennis, S.; Arruga, M.V. Fluorescent in situ localization of the bovine activin receptor type IIA locus on chromosome 2 (2q2.3-2.4) (1996), Mamm. Genome, 7, 869.
[Johnson 1996] Johnson, D.W.; Berg, J.N.; Baldwin, M.A.; Gallione, C.J.; Marondel, I.; Yoon, S.J.; Stenzel, T.T.; Speer, M.; Pericak-Vance, M.A.; Diamond, A.; Guttmacher, A.E.; Jackson, C.E.; Attisano, L.; Kucherlapati, R.; Porteous, M.E.; Marchuk, D.A. Mutations in the activin receptor-like kinase 1 gene in hereditary haemorrhagic telangiectasia type 2 (1996), Nat. Genet., 13, 189-195.
[Wu 1995] Wu, X.; Robinson, C.E.; Fong, H.W.; Crabtree, J.S.; Rodriguez, B.R.; Roe, B.A.; Gimble, J.M. Cloning and characterization of the murine activin receptor like kinase-1 (ALK-1) homolog (1995), Biochem. Biophys. Res. Commun., 216, 78-83.
[Visser 1995] Visser, J.A.; McLuskey, A.; van Beers, T.; Weghuis, D.O.; van Kessel, A.G.; Grootegoed, J.A.; Themmen, A.P. Structure and chromosomal localization of the human anti-mullerian hormone type II receptor gene (1995), Biochem. Biophys. Res. Commun., 215, 1029-1036.
[Takumi 1995] Takumi, T.; Moustakas, A.; Lin, H.Y.; Lodish, H.F. Molecular characterization of a type I serine-threonine kinase receptor for TGF-beta and activin in the rat pituitary tumor cell line GH3 (1995), Exp. Cell Res., 216, 208-214.
[Imbeaud 1995] Imbeaud, S.; Faure, E.; Lamarre, I.; Mattei, M.G.; di Clemente, N.; Tizard, R.; Carre-Eusebe, D.; Belville, C.; Tragethon, L.; Tonkin, C.; et al. Insensitivity to anti-mullerian hormone due to a mutation in the human anti-mullerian hormone receptor (1995), Nat. Genet., 11, 382-388.
[Dewulf 1995] Dewulf, N.; Verschueren, K.; Lonnoy, O.; Moren, A.; Grimsby, S.; Vande Spiegle, K.; Miyazono, K.; Huylebroeck, D.; Ten Dijke, P. Distinct spatial and temporal expression patterns of two type I receptors for bone morphogenetic proteins during mouse embryogenesis (1995), Endocrinology, 136, 2652-2663.
[Xu 1994] Xu, J.; Matsuzaki, K.; McKeehan, K.; Wang, F.; Kan, M.; McKeehan, W.L. Genomic structure and cloned cDNAs predict that four variants in the kinase domain of serine/threonine kinase receptors arise by alternative splicing and poly(A) addition (1994), Proc. Natl. Acad. Sci. USA, 91, 7957-7961.
[ten Dijke 1994] ten Dijke, P.; Yamashita, H.; Ichijo, H.; Franzen, P.; Laiho, M.; Miyazono, K.; Heldin, C.H. Characterization of type I receptors for transforming growth factor-beta and activin (1994), Science, 264, 101-104.
[Suzuki 1994b] Suzuki, A.; Thies, R.S.; Yamaji, N.; Song, J.J.; Wozney, J.M.; Murakami, K.; Ueno, N. A truncated bone morphogenetic protein receptor affects dorsal-ventral patterning in the early Xenopus embryo (1994), Proc. Natl. Acad. Sci. USA, 91, 10255-10259.
[Koenig 1994] Koenig, B.B.; Cook, J.S.; Wolsing, D.H.; Ting, J.; Tiesman, J.P.; Correa, P.E.; Olson, C.A.; Pecquet, A.L.; Ventura, F.; Grant, R.A.; et, a. Characterization and cloning of a receptor for BMP-2 and BMP-4 from NIH 3T3 cells (1994), Mol. Cell. Biol., 14, 5961-5974.
[Ethier 1994] Ethier, J.F.; Houde, A.; Lussier, J.G.; Silversides, D.W. Bovine activin receptor type II cDNA cloning and tissue expression (1994), Mol. Cell. Endocrinol., 106, 1-8.
[Carcamo 1994] Carcamo, J.; Weis, F.M.; Ventura, F.; Wieser, R.; Wrana, J.L.; Attisano, L.; Massague, J. Type I receptors specify growth-inhibitory and transcriptional responses to transforming growth factor beta and activin (1994), Mol. Cell. Biol., 14, 3810-3821.
[Baarends 1994] Baarends, W.M.; van Helmond, M.J.; Post, M.; van der Schoot, P.J.; Hoogerbrugge, J.W.; de Winter, J.P.; Uilenbroek, J.T.; Karels, B.; Wilming, L.G.; Meijers, J.H.; et al. A novel member of the transmembrane serine/threonine kinase receptor family is specifically expressed in the gonads and in mesenchymal cells adjacent to the mullerian duct (1994), Development, 120, 189-197.
[Tsuchida 1993b] Tsuchida, K.; Mathews, L.S.; Vale, W.W. Cloning and characterization of a transmembrane serine kinase that acts as an activin type I receptor (1993), Proc. Natl. Acad. Sci. USA, 90, 11242-11246.
[ten Dijke 1993] ten Dijke, P.; Ichijo, H.; Franzen, P.; Schulz, P.; Saras, J.; Toyoshima, H.; Heldin, C.H.; Miyazono, K. Activin receptor-like kinases: a novel subclass of cell-surface receptors with predicted serine/threonine kinase activity (1993), Oncogene, 8, 2879-2887.
[Sumitomo 1993] Sumitomo, S.; Saito, T.; Nohno, T. A new receptor protein kinase from chick embryo related to type II receptor for TGF-beta (1993), DNA Seq., 3, 297-302.
[Matsuzaki 1993] Matsuzaki, K.; Xu, J.; Wang, F.; McKeehan, W.L.; Krummen, L.; Kan, M. A widely expressed transmembrane serine/threonine kinase that does not bind activin, inhibin, transforming growth factor beta, or bone morphogenic factor (1993), J. Biol. Chem., 268, 12719-12723.
[He 1993] He, W.W.; Gustafson, M.L.; Hirobe, S.; Donahoe, P.K. Developmental expression of four novel serine/threonine kinase receptors homologous to the activin/transforming growth factor-beta type II receptor family (1993), Dev. Dyn., 196, 133-142.
[Feng 1993] Feng, Z.M.; Madigan, M.B.; Chen, C.L. Expression of type II activin receptor genes in the male and female reproductive tissues of the rat (1993), Endocrinology, 132, 2593-2600.
[Estevez 1993] Estevez, M.; Attisano, L.; Wrana, J.L.; Albert, P.S.; Massague, J.; Riddle, D.L. The daf-4 gene encodes a bone morphogenetic protein receptor controlling C. elegans dauer larva development (1993), Nature, 365, 644-649.
[Ebner 1993] Ebner, R.; Chen, R.H.; Shum, L.; Lawler, S.; Zioncheck, T.F.; Lee, A.; Lopez, A.R.; Derynck, R. Cloning of a type I TGF-beta receptor and its effect on TGF-beta binding to the type II receptor (1993), Science, 260, 1344-1348.
[Attisano 1993] Attisano, L.; Carcamo, J.; Ventura, F.; Weis, F.M.; Massague, J.; Wrana, J.L. Identification of human activin and TGF beta type I receptors that form heteromeric kinase complexes with type II receptors (1993), Cell, 75, 671-680.
[Shinozaki 1992] Shinozaki, H.; Ito, I.; Hasegawa, Y.; Nakamura, K.; Igarashi, S.; Nakamura, M.; Miyamoto, K.; Eto, Y.; Ibuki, Y.; Minegishi, T. Cloning and sequencing oa rat type II activin receptor (1992), FEBS Lett., 312, 53-56.
[Matzuk 1992] Matzuk, M.M.; Bradley, A. Cloning of the human activin receptor cDNA reveals high evolutionary conservation (1992), Biochim. Biophys. Acta, 1130, 105-108.
[Mathews 1992] Mathews, L.S.; Vale, W.W.; Kintner, C.R. Cloning of a second type of activin receptor and functional characterization in Xenopus embryos (1992), Science, 255, 1702-1705.
[Donaldson 1992] Donaldson, C.J.; Mathews, L.S.; Vale, W.W. Molecular cloning and binding properties of the human type II activin receptor (1992), Biochem. Biophys. Res. Commun., 184, 310-316.
[Attisano 1992] Attisano, L.; Wrana, J.L.; Cheifetz, S.; Massague, J. Novel activin receptors: distinct genes and alternative mRNA splicing generate a repertoire of serine/threonine kinase receptors (1992), Cell, 68, 97-108.
[Mathews 1991] Mathews, L.S.; Vale, W.W. Expression cloning of an activin receptor, a predicted transmembrane serine kinase (1991), Cell, 65, 973-982.
[Kondo 1991] Kondo, M.; Tashiro, K.; Fujii, G.; Asano, M.; Miyoshi, R.; Yamada, R.; Muramatsu, M.; Shiokawa, K. Activin receptor mRNA is expressed early in Xenopus embryogenesis and the level of the expression affects the body axis formation (1991), Biochem. Biophys. Res. Commun., 181, 684-690.
[Georgi 1990] Georgi, L.L.; Albert, P.S.; Riddle, D.L. Daf-1, a C. elegans gene controlling dauer larva development, encodes a novel receptor protein kinase (1990), Cell, 61, 635-645.
[Clark 1997] Clark, S.E.; Williams, R.W.; Meyerowitz, E.M. The CLAVATA1 gene encodes a putative receptor kinase that controls shoot and floral meristem size in Arabidopsis (1997), Cell, 89, 575-585.
[Williams 1999] Williams, R.W.; Clark, S.E.; Meyerowitz, E.M. Genetic and physical characterization of a region of Arabidopsis chromosome 1 containing the CLAVATA1 gene (1999), Plant Mol. Biol., 39, 171-176.
[Yasue 1997] Yasue, H.; Adams, L.; Ozawa, A.; Hanazono, M.; Li, N.; Lin, Z.H.; Kusumoto, H. Assignment of ARAF1 to porcine chromosome Xp11.2-p13 by fluorescence in situ hybridization (1997), Mamm. Genome, 8, 457-458.
[Lee 1994b] Lee, J.E.; Beck, T.W.; Brennscheidt, U.; DeGennaro, L.J.; Rapp, U.R. The complete sequence and promoter activity of the human A-raf-1 gene (ARAF1) (1994), Genomics, 20, 43-55.
[Mark 1986] Mark, G.E.; Seeley, T.W.; Shows, T.B.; Mountz, J.D. Pks, a raf-related sequence in humans (1986), Proc. Natl. Acad. Sci. USA, 83, 6312-6316.
[Ishikawa 1987b] Ishikawa, F.; Takaku, F.; Nagao, M.; Sugimura, T. The complete primary structure of the rat A-raf cDNA coding region: conservation of the putative regulatory regions present in rat c-raf (1987), Oncogene Res., 1, 243-253.
[Sithanandam 1990] Sithanandam, G.; Kolch, W.; Duh, F.M.; Rapp, U.R. Complete coding sequence of a human B-raf cDNA and detection of B-raf protein kinase with isozyme specific antibodies (1990), Oncogene, 5, 1775-1780.
[Stephens 1992] Stephens, R.M.; Sithanandam, G.; Copeland, T.D.; Kaplan, D.R.; Rapp, U.R.; Morrison, D.K. 95-Kilodalton B-Raf serine/threonine kinase: identification of the protein and its major autophosphorylation site (1992), Mol. Cell. Biol., 12, 3733-3742.
[Purnelle 1993] Purnelle, B.; Tettelin, H.; Van Dyck, L.; Skala, J.; Goffeau, A. The sequence of a 17.5 kb DNA fragment on the left arm of yeast chromosome XI identifies the protein kinase gene ELM1, the DNA primase gene PRI2, a new gene encoding a putative histone and seven new open reading frames (1993), Yeast, 9, 1379-1384.
[Ren 2005] Ren, Z.; Baumgarten, C.M. Antagonistic regulation of swelling-activated Cl- current in rabbit ventricle by Src and EGFR protein tyrosine kinases (2005), Am. J. Physiol., 288, H2628-2636.
[Gao 2004] Gao, Z.; Lau, C.P.; Wong, T.M.; Li, G.R. Protein tyrosine kinase-dependent modulation of voltage-dependent potassium channels by genistein in rat cardiac ventricular myocytes (2004), Cell. Signal., 16, 333-341.
[Law 2003] Law, S.; Maiti, D.; Palit, A.; Chaudhuri, S. Role of biomodulators and involvement of protein tyrosine kinase on stem cell migration in normal and leukaemic mice (2003), Immunol. Lett., 86, 287-290.
[Browe 2003] Browe, D.M.; Baumgarten, C.M. Stretch of beta 1 integrin activates an outwardly rectifying chloride current via FAK and Src in rabbit ventricular myocytes (2003), J. Gen. Physiol., 122, 689-702.
[Arnaud 2003] Arnaud, L.; Ballif, B.A.; Cooper, J.A. Regulation of protein tyrosine kinase signaling by substrate degradation during brain development (2003), Mol. Cell. Biol., 23, 9293-9302.
[Gnemmi 2007] Gnemmi, I.; Scotti, C.; Cappelletti, D.; Canonico, P.L.; Condorelli, F.; Rosano, C. Expression, purification and preliminary crystallographic studies on the catalytic region of the nonreceptor tyrosine kinase Fes (2007), Acta Crystallogr. Sect. F, 63, 18-20.
[Cortes 2007] Cortes, J.; Jabbour, E.; Kantarjian, H.; Yin, C.C.; Shan, J.; Obrien, S.; Garcia-Manero, G.; Giles, F.; Breeden, M.; Reeves, N.; Wierda, W.G.; Jones, D. Dynamics of BCR-ABL kinase domain mutations in chronic myeloid leukemia after sequential treatment with multiple tyrosine kinase inhibitors (2007), Blood, 110, 4005-4011.
[Ulanova 2007] Ulanova, M.; Asfaha, S.; Stenton, G.; Lint, A.; Gilbertson, D.; Schreiber, A.; Befus, D. Involvement of Syk protein tyrosine kinase in LPS-induced responses in macrophages (2007), J. Endotoxin Res., 13, 117-125.
[Pereira 2007] Pereira, D.B.; Chao, M.V. The tyrosine kinase Fyn determines the localization of TrkB receptors in lipid rafts (2007), J. Neurosci., 27, 4859-4869.
[Nagar 2006] Nagar, B.; Hantschel, O.; Seeliger, M.; Davies, J.M.; Weis, W.I.; Superti-Furga, G.; Kuriyan, J. Organization of the SH3-SH2 unit in active and inactive forms of the c-Abl tyrosine kinase (2006), Mol. Cell, 21, 787-798.
[Lopez-Herrera 2007] Lopez-Herrera, G.; Berron-Ruiz, L.; Mogica-Martinez, D.; Espinosa-Rosales, F.; Santos-Argumedo, L. Characterization of Brutons tyrosine kinase mutations in Mexican patients with X-linked agammaglobulinemia (2007), Mol. Immunol., 45, 1094-1098.
[Lacour 2006] Lacour, S.; Doublet, P.; Obadia, B.; Cozzone, A.J.; Grangeasse, C. A novel role for protein-tyrosine kinase Etk from Escherichia coli K-12 related to polymyxin resistance (2006), Res. Microbiol., 157, 637-641.
[Kannan 2006] Kannan, S.; Audet, A.; Knittel, J.; Mullegama, S.; Gao, G.F.; Wu, M. Src kinase Lyn is crucial for Pseudomonas aeruginosa internalization into lung cells (2006), Eur. J. Immunol., 36, 1739-1752.
[Murayama 2008] Murayama, K.; Kato-Murayama, M.; Mishima, C.; Akasaka, R.; Shirouzu, M.; Fukui, Y.; Yokoyama, S. Crystal structure of the Brutons tyrosine kinase PH domain with phosphatidylinositol (2008), Biochem. Biophys. Res. Commun., 377, 23-28.
[Radi 2008] Radi, M.; Crespan, E.; Botta, G.; Falchi, F.; Maga, G.; Manetti, F.; Corradi, V.; Mancini, M.; Santucci, M.A.; Schenone, S.; Botta, M. Discovery and SAR of 1,3,4-thiadiazole derivatives as potent Abl tyrosine kinase inhibitors and cytodifferentiating agents (2008), Bioorg. Med. Chem. Lett., 18, 1207-1211.
[Palmer 2008] Palmer, C.D.; Mutch, B.E.; Workman, S.; McDaid, J.P.; Horwood, N.J.; Foxwell, B.M. Bmx tyrosine kinase regulates TLR4-induced IL-6 production in human macrophages independently of p38 MAPK and NFkappaB activity (2008), Blood, 111, 1781-1788.
[Perez de Diego 2008] Perez de Diego, R.; Lopez-Granados, E.; Rivera, J.; Ferreira, A.; Fontan, G.; Bravo, J.; Garcia Rodriguez, M.C.; Bolland, S. Naturally occurring Brutons tyrosine kinase mutations have no dominant negative effect in an X-linked agammaglobulinaemia cellular model (2008), Clin. Exp. Immunol., 152, 33-38.
[Lee 2008a] Lee, D.C.; Zheng, J.; She, Y.M.; Jia, Z. Structure of Escherichia coli tyrosine kinase Etk reveals a novel activation mechanism (2008), EMBO J., 27, 1758-1766.
[Alvarez 2008] Alvarez, S.E.; Seguin, L.R.; Villarreal, R.S.; Nahmias, C.; Ciuffo, G.M. Involvement of c-Src tyrosine kinase in SHP-1 phosphatase activation by Ang II AT2 receptors in rat fetal tissues (2008), J. Cell. Biochem., 105, 703-711.
[Semaan 2008] Semaan, N.; Alsaleh, G.; Gottenberg, J.E.; Wachsmann, D.; Sibilia, J. Etk/BMX, a Btk family tyrosine kinase, and Mal contribute to the cross-talk between MyD88 and FAK pathways (2008), J. Immunol., 180, 3485-3491.
[Fei 2010] Fei, F.; Kweon, S.; Haataja, L.; De Sepulveda, P.; Groffen, J.; Heisterkamp, N. The Fer tyrosine kinase regulates interactions of Rho GDP-dissociation inhibitor alpha with the small GTPase Rac (2010), BMC Biochem., 11, 48.
[Chan 2011] Chan, W.; Wise, S.; Kaufman, M.; Ahn, Y.; Ensinger, C.; Haack, T.; Hood, M.; Jones, J.; Lord, J.; Lu, W.; Miller, D.; Patt, W.; Smith, B.; Petillo, P.; Rutkoski, T.; Telikepalli, H.; Vogeti, L.; Yao, T.; Chun, L.; Clark, R.; Evangelista, P.; Gavrilescu, L Conformational control inhibition of the BCR-ABL1 tyrosine kinase, including the gatekeeper T315I mutant, by the switch-control inhibitor DCC-2036 (2011), Cancer Cell, 19, 556-568.
[Bao 2012] Bao, Y.; Zheng, J.; Han, C.; Jin, J.; Han, H.; Liu, Y.; Lau, Y.; Tu, W.; Cao, X. Tyrosine kinase Btk is required for NK cell activation (2012), J. Biol. Chem., 287, 23769-23778.
[Hill 2011] Hill, Z.B.; Perera, B.G.; Maly, D.J. Bivalent inhibitors of the tyrosine kinases ABL and SRC: determinants of potency and selectivity (2011), Mol. Biosyst., 7, 447-456.
[He 2010] He, X.; Zheng, Z.; Song, T.; Wei, C.; Ma, H.; Ma, Q.; Zhang, Y.; Xu, Y.; Shi, W.; Ye, Q.; Zhong, H. c-Abl regulates estrogen receptor alpha transcription activity through its stabilization by phosphorylation (2010), Oncogene, 29, 2238-2251.
[Levinson 2012] Levinson, N.; Boxer, S. Structural and spectroscopic analysis of the kinase inhibitor bosutinib and an isomer of bosutinib binding to the Abl tyrosine kinase domain (2012), PLoS ONE, 7, e29828.
[Marcotte 2010] Marcotte, D.; Liu, Y.; Arduini, R.; Hession, C.; Miatkowski, K.; Wildes, C.; Cullen, P.; Hong, V.; Hopkins, B.; Mertsching, E.; Jenkins, T.; Romanowski, M.; Baker, D.; Silvian, L. Structures of human Bruton's tyrosine kinase in active and inactive conformations suggest a mechanism of activation for TEC family kinases (2010), Protein Sci., 19, 429-439.
[Badger 2016] Badger, J.; Grover, P.; Shi, H.; Panjarian, S.B.; Engen, J.R.; Smithgall, T.E.; Makowski, L. c-Abl tyrosine kinase adopts multiple active conformational states in solution (2016), Biochemistry, 55, 3251-3260.
[Lin 2013] Lin, Y.L.; Roux, B. Computational analysis of the binding specificity of Gleevec to Abl, c-Kit, Lck, and c-Src tyrosine kinases (2013), J. Am. Chem. Soc., 135, 14741-14753.
[Nuendel 2013] Nuendel, K.; Busto, P.; Debatis, M.; Marshak-Rothstein, A. The role of Bruton's tyrosine kinase in the development and BCR/TLR-dependent activation of AM14 rheumatoid factor B cells (2013), J. Leukoc. Biol., 94, 865-875.
[De Lucca 2016] De Lucca, G.; Shi, Q.; Liu, Q.; Batt, D.; Beaudoin Bertrand, M.; Rampulla, R.; Mathur, A.; Discenza, L.; DArienzo, C.; Dai, J.; Obermeier, M.; Vickery, R.; Zhang, Y.; Yang, Z.; Marathe, P.; Tebben, A.; Muckelbauer, J.; Chang, C.; Zhang, H.; Gillooly, K.; Small molecule reversible inhibitors of Bruton's tyrosine kinase (BTK): structure-activity relationships leading to the identification of 7-(2-hydroxypropan-2-yl)-4-[2-methyl-3-(4-oxo-3,4-dihydroquinazolin-3-yl)phenyl]-9H-carbazole-1-carboxamide (BMS-935177) (2016), J. Med. Chem., 59, 7915-7935.
[Zou 2016] Zou, Y.; Xiao, J.; Tu, Z.; Zhang, Y.; Yao, K.; Luo, M.; Ding, K.; Zhang, Y.; Lai, Y. Structure-based discovery of novel 4,5,6-trisubstituted pyrimidines as potent covalent Brutons tyrosine kinase inhibitors (2016), Bioorg. Med. Chem. Lett., 26, 3052-3059 .
[Yan 2020] Yan, Z.; Shanmugasundaram, K.; Ma, D.; Luo, J.; Luo, S.; Rao, H. The N-terminal domain of the non-receptor tyrosine kinase ABL confers protein instability and suppresses tumorigenesis (2020), J. Biol. Chem., 295, 9069-9075 .